# PdxR regulon

Organism: Haemophilus ducreyi 35000HP
Source: RegPrecise 3
Regulator type: Transcription factor
Size: 2 genes in 1 operons
Method: comparative genomics reconstruction; positions are relative to the first gene's start codon

Regulated operons:
- pdxS-pdxT. Site: TCTGACCT-(16)-ATTGATAC-(8)-ATATCTGT at -100 (score 12.4). Genes: pdxS (HD1593): Pyridoxine biosynthesis glutamine amidotransferase, synthase subunit (EC 2.4.2.-); pdxT (HD1592): Pyridoxine biosynthesis glutamine amidotransferase, glutaminase subunit (EC 2.4.2.-).

Biological process: Pyridoxine biosynthesis
Effector: Pyridoxal-5-phosphate
Regulator family: GntR/MocR
Regulator locus tag: HD1595
Regulog: PdxR - Pasteurellales
